A biochemical reaction

## Equation
Arachidonate + Oxygen <=> Leukotriene A4 + H2O

## Compounds
H2O (C00001, H2O)
Oxygen (C00007, O2)
Arachidonate (C00219, C20H32O2)
Leukotriene A4 (C00909, C20H30O3)

## Substrate-product pairs
Arachidonate / Leukotriene A4 (RC02139)

The reaction described above: arachidonate 5-lipoxygenase
KEGG reaction R08527

## Enzymes
arachidonate 5-lipoxygenase (EC 1.13.11.34)

## Orthologs
arachidonate 5-lipoxygenase (ALOX5, K00461): human ALOX5

## Comment
two-step reaction (R01595+R03058)

## Cross-references
RHEA: 32310
